Relations of Homo sapiens PPARA in Comparative Toxicogenomics Database, through Pathway Commons (part 2 of 2)
This database curates links between chemicals and genes. Its gene-to-gene pairs are inferred by rule, often only because both genes are linked to the same chemical, so the cited papers may not show a direct effect.

PPARA controls expression of POGLUT3 [PMID 19710929]; POLA2 [PMID 19710929]; POLD4 [PMID 19710929]; POLR3F [PMID 19710929]; PON1 [PMID 19710929]; PON3 [PMID 19710929]; POR [PMID 19710929]; PPARD [PMID 19710929]; PPAT [PMID 19710929]; PPM1K [PMID 19710929]; PPP1R16A [PMID 19710929]; PPP1R1C [PMID 19710929]; PPP2CB [PMID 19710929]; PPP2R5D [PMID 19710929]; PPRC1 [PMID 19710929]; PPTC7 [PMID 19710929]; PRC1 [PMID 19710929]; PRCC [PMID 19710929]; PREB [PMID 19710929]; PRELID2 [PMID 19710929]; PRELID3B [PMID 19710929]; PRKAR2B [PMID 19710929]; PRKCZ [PMID 19710929]; PRMT7 [PMID 19710929]; PROCR [PMID 19710929].
PPARA controls expression of PRODH2 [PMID 19710929]; PROM1 [PMID 19710929]; PROX1 [PMID 19710929]; PROX2 [PMID 19710929]; PRR15L [PMID 19710929]; PRR3 [PMID 19710929]; PRSS23 [PMID 19710929]; PRSS3 [PMID 19710929]; PRSS35 [PMID 19710929]; PRSS55 [PMID 19710929]; PRTN3 [PMID 19710929]; PSAT1 [PMID 19710929]; PSD4 [PMID 19710929]; PSMC3 [PMID 19710929]; PSTK [PMID 19710929]; PSTPIP1 [PMID 19710929]; PTCD1 [PMID 19710929]; PTER [PMID 19710929]; PTGR1 [PMID 19710929]; PTGS2 [PMID 18648741]; PTMS [PMID 19710929]; PTPN4 [PMID 19710929]; PTPRZ1 [PMID 19710929]; PWWP3A [PMID 19710929]; PWWP3B [PMID 19710929].
PPARA controls expression of PXMP2 [PMID 19710929]; PXMP4 [PMID 19710929]; PXYLP1 [PMID 19710929]; PYCARD [PMID 19710929]; PYGB [PMID 19710929]; QPCTL [PMID 19710929]; QTRT1 [PMID 19710929]; R3HCC1 [PMID 19710929]; RAB11FIP2 [PMID 19710929]; RAB3B [PMID 19710929]; RAB5C [PMID 19710929]; RAD23B [PMID 19710929]; RAD50 [PMID 19710929]; RAD51AP1 [PMID 19710929]; RAD54B [PMID 19710929]; RAMP1 [PMID 19710929]; RAP1GAP2 [PMID 19710929]; RARRES1 [PMID 19710929]; RASGRP2 [PMID 19710929]; RASGRP3 [PMID 19710929]; RBFOX2 [PMID 19710929]; RCAN2 [PMID 19710929]; RCN2 [PMID 19710929]; RDH10 [PMID 19710929]; RDH12 [PMID 19710929].
PPARA controls expression of RDH5 [PMID 19710929]; REEP2 [PMID 19710929]; REEP6 [PMID 19710929]; REPS1 [PMID 19710929]; RERE [PMID 19710929]; RETREG1 [PMID 19710929]; RFC3 [PMID 19710929]; RGL1 [PMID 19710929, 20110263]; RGL3 [PMID 19710929]; RGS14 [PMID 19710929]; RGS9 [PMID 19710929]; RHBDF2 [PMID 19710929]; RHOF [PMID 19710929]; RHPN2 [PMID 19710929]; RIPK3 [PMID 19710929]; RLIM [PMID 19710929]; RNASE1 [PMID 19710929]; RNASE6 [PMID 19710929]; RNASEL [PMID 19710929]; RND3 [PMID 19710929]; RNF103 [PMID 19710929]; RNF17 [PMID 19710929]; RNF186 [PMID 19710929]; RNF19A [PMID 19710929]; RNF25 [PMID 19710929].
PPARA controls expression of RNH1 [PMID 19710929]; RORA [PMID 19710929]; RORB [PMID 19710929]; RPAIN [PMID 19710929]; RPS6KL1 [PMID 19710929]; RRAGC [PMID 19710929]; RRAS2 [PMID 19710929]; RRN3 [PMID 19710929]; RRP7A [PMID 19710929]; RSAD1 [PMID 19710929]; RSPH1 [PMID 19710929]; RSPH4A [PMID 19710929]; RTL5 [PMID 19710929]; RTN1 [PMID 19710929]; RWDD2A [PMID 19710929]; RXRA [PMID 19751795]; S100A16 [PMID 19710929]; S100A4 [PMID 19710929]; S100A5 [PMID 19710929]; S100G [PMID 19710929]; SAP30 [PMID 19710929]; SASS6 [PMID 19710929]; SAT2 [PMID 19710929]; SCAF1 [PMID 19710929]; SCAMP1 [PMID 19710929].
PPARA controls expression of SCARA3 [PMID 19710929]; SCARB1 [PMID 18981156]; SCG5 [PMID 19710929]; SCHIP1 [PMID 19710929]; SCN4A [PMID 19710929]; SCNN1B [PMID 19710929]; SCT [PMID 19710929]; SDCCAG8 [PMID 19710929]; SEC14L2 [PMID 19710929]; SEC14L4 [PMID 19710929]; SEC16B [PMID 19710929]; SEC24D [PMID 19710929]; SEL1L3 [PMID 19710929]; SELENOI [PMID 19710929]; SEMA3E [PMID 19710929]; SEMA5A [PMID 19710929]; SERHL2 [PMID 19710929]; SERPINB2 [PMID 19710929]; SERPINE1 [PMID 16197558]; SERPINI1 [PMID 19710929]; SESN3 [PMID 19710929]; SESTD1 [PMID 19710929]; SGCB [PMID 19710929]; SGMS2 [PMID 19710929]; SGO1 [PMID 19710929].
PPARA controls expression of SGO2 [PMID 19710929]; SH2B3 [PMID 19710929]; SH3BGRL3 [PMID 19710929]; SH3RF2 [PMID 19710929]; SHD [PMID 19710929]; SHISA4 [PMID 19710929]; SHROOM1 [PMID 19710929]; SHROOM2 [PMID 19710929]; SIPA1L1 [PMID 19710929]; SIPA1L2 [PMID 19710929]; SIRT2 [PMID 19710929]; SIX1 [PMID 19710929]; SIX3 [PMID 19710929]; SLC15A1 [PMID 19710929]; SLC16A1 [PMID 16197558]; SLC16A4 [PMID 19710929]; SLC16A8 [PMID 19710929]; SLC19A3 [PMID 19710929]; SLC1A4 [PMID 19710929]; SLC20A1 [PMID 19710929]; SLC22A1 [PMID 19710929]; SLC22A4 [PMID 19710929]; SLC23A1 [PMID 19710929]; SLC25A12 [PMID 19710929]; SLC25A2 [PMID 19710929].
PPARA controls expression of SLC25A20 [PMID 16197558]; SLC25A29 [PMID 19710929]; SLC25A33 [PMID 19710929]; SLC25A37 [PMID 19710929]; SLC25A45 [PMID 19710929]; SLC26A2 [PMID 19710929]; SLC27A3 [PMID 19710929]; SLC27A4 [PMID 24752549]; SLC29A3 [PMID 19710929]; SLC2A8 [PMID 19710929]; SLC30A10 [PMID 19710929]; SLC35F3 [PMID 19710929]; SLC38A4 [PMID 19710929]; SLC39A7 [PMID 19710929]; SLC45A1 [PMID 19710929]; SLC45A3 [PMID 19710929]; SLC46A2 [PMID 19710929]; SLC4A1 [PMID 19710929]; SLC4A4 [PMID 19710929]; SLC51B [PMID 19710929]; SLC5A9 [PMID 19710929]; SLC6A14 [PMID 19710929]; SLC6A2 [PMID 19710929]; SLC6A3 [PMID 19710929]; SLC7A5 [PMID 19710929].
PPARA controls expression of SLC7A7 [PMID 19710929]; SLFN13 [PMID 19710929]; SLMAP [PMID 19710929]; SLU7 [PMID 19710929]; SMAGP [PMID 19710929]; SMG1 [PMID 19710929]; SMOC1 [PMID 19710929]; SNAP47 [PMID 19710929]; SNAPIN [PMID 19710929]; SNCB [PMID 19710929]; SNIP1 [PMID 19710929]; SNN [PMID 19710929]; SNRNP35 [PMID 19710929]; SNTA1 [PMID 19710929]; SNX33 [PMID 19710929]; SOCS3 [PMID 19710929]; SORBS3 [PMID 19710929]; SOSTDC1 [PMID 19710929]; SOX13 [PMID 19710929]; SOX4 [PMID 19710929]; SP5 [PMID 19710929]; SPAG9 [PMID 19710929]; SPARCL1 [PMID 19710929]; SPATS2L [PMID 19710929]; SPEN [PMID 19710929].
PPARA controls expression of SPHK2 [PMID 19710929]; SPINT1 [PMID 19710929]; SPINT2 [PMID 19710929]; SPON2 [PMID 19710929]; SPP1 [PMID 17360982]; SPP2 [PMID 19710929]; SPSB1 [PMID 19710929]; SPTBN2 [PMID 19710929]; SQSTM1 [PMID 19710929]; SRPX [PMID 19710929]; SRRM1 [PMID 19710929]; SSH1 [PMID 19710929]; ST6GALNAC2 [PMID 19710929]; ST6GALNAC3 [PMID 19710929]; ST6GALNAC4 [PMID 19710929]; ST8SIA3 [PMID 19710929]; STAT6 [PMID 19710929]; STAU1 [PMID 19710929]; STEAP3 [PMID 19710929]; STIP1 [PMID 19710929]; STK25 [PMID 19710929]; STK39 [PMID 19710929]; STMN2 [PMID 19710929]; STMN3 [PMID 19710929]; STN1 [PMID 19710929].
PPARA controls expression of STOX1 [PMID 19710929]; STRIP1 [PMID 19710929]; SUCNR1 [PMID 19710929]; SUDS3 [PMID 19710929]; SULT1B1 [PMID 19710929]; SULT1E1 [PMID 19710929]; SULT2B1 [PMID 19710929]; SUSD3 [PMID 19710929]; SVBP [PMID 19710929]; SYBU [PMID 19710929]; SYNC [PMID 19710929]; SYNJ2 [PMID 19710929]; SYT12 [PMID 19710929]; SYT13 [PMID 19710929]; SYT17 [PMID 19710929]; SYTL4 [PMID 19710929]; TACC1 [PMID 19710929]; TAF13 [PMID 19710929]; TBC1D22B [PMID 19710929]; TBCB [PMID 19710929]; TBPL1 [PMID 19710929]; TBX15 [PMID 19710929]; TBX6 [PMID 19710929]; TBXAS1 [PMID 19710929]; TCAP [PMID 19710929].
PPARA controls expression of TCEA3 [PMID 19710929]; TECPR1 [PMID 19710929]; TECTA [PMID 19710929]; TEF [PMID 19710929]; TENM2 [PMID 19710929]; TERF2 [PMID 19710929]; TESC [PMID 19710929]; TEX10 [PMID 19710929]; TEX14 [PMID 19710929]; TFAP2E [PMID 19710929]; TFPT [PMID 19710929]; TFRC [PMID 19710929]; TGFA [PMID 19710929]; TGFB2 [PMID 19710929]; TGIF1 [PMID 19710929]; TH [PMID 19710929]; THBS1 [PMID 19710929]; THBS2 [PMID 19710929]; THNSL1 [PMID 19710929]; THRB [PMID 19710929]; THSD7A [PMID 19710929]; TIAM2 [PMID 19710929, 20110263]; TIMM10B [PMID 19710929]; TJP2 [PMID 19710929]; TKT [PMID 19710929].
PPARA controls expression of TLK2 [PMID 19710929]; TM4SF1 [PMID 19710929]; TM4SF5 [PMID 19710929]; TM6SF2 [PMID 19710929]; TMC2 [PMID 19710929]; TMCO2 [PMID 19710929]; TMCO6 [PMID 19710929]; TMEFF1 [PMID 19710929]; TMEM11 [PMID 19710929]; TMEM115 [PMID 19710929]; TMEM120A [PMID 19710929]; TMEM128 [PMID 19710929]; TMEM132C [PMID 19710929]; TMEM134 [PMID 19710929]; TMEM135 [PMID 19710929]; TMEM139 [PMID 19710929]; TMEM140 [PMID 19710929]; TMEM141 [PMID 19710929]; TMEM143 [PMID 19710929]; TMEM158 [PMID 19710929]; TMEM161A [PMID 19710929]; TMEM185A [PMID 19710929]; TMEM204 [PMID 19710929]; TMEM214 [PMID 19710929]; TMEM216 [PMID 19710929].
PPARA controls expression of TMEM41A [PMID 19710929]; TMEM53 [PMID 16197558]; TMEM97 [PMID 19710929]; TMEM98 [PMID 19710929]; TMEM9B [PMID 19710929]; TMPRSS11D [PMID 19710929]; TMT1B [PMID 19710929]; TNFRSF14 [PMID 19710929]; TNFRSF1B [PMID 19710929]; TNFRSF21 [PMID 19710929, 20110263]; TNFSF11 [PMID 19710929]; TNFSF13B [PMID 19710929]; TNNI1 [PMID 19710929]; TOE1 [PMID 19710929]; TOMM40L [PMID 19710929]; TP53I13 [PMID 19710929]; TPM4 [PMID 19710929]; TPMT [PMID 19710929]; TPP1 [PMID 19710929]; TPPP3 [PMID 19710929]; TPRN [PMID 19710929]; TRAF3IP2 [PMID 19710929]; TRAF6 [PMID 19710929]; TRIB2 [PMID 19710929]; TRIM27 [PMID 19710929].
PPARA controls expression of TRIM45 [PMID 19710929]; TRIM47 [PMID 19710929]; TRIM6 [PMID 19710929]; TRIP10 [PMID 19710929]; TRIP13 [PMID 19710929]; TRMT1 [PMID 19710929]; TRMT11 [PMID 19710929]; TRPC6 [PMID 19710929]; TRPM8 [PMID 19710929]; TSHB [PMID 19710929]; TSKU [PMID 19710929]; TSPAN1 [PMID 19710929]; TSPAN4 [PMID 19710929]; TSPAN9 [PMID 19710929]; TSPO2 [PMID 19710929]; TTC23 [PMID 19710929]; TTC29 [PMID 19710929]; TTC32 [PMID 19710929]; TTC39A [PMID 19710929]; TTC7A [PMID 19710929]; TTC7B [PMID 19710929]; TTC8 [PMID 19710929]; TTF2 [PMID 19710929]; TTLL4 [PMID 19710929]; TTLL5 [PMID 19710929].
PPARA controls expression of TTLL7 [PMID 19710929]; TTPAL [PMID 19710929]; TUBA4A [PMID 19710929]; TUBB [PMID 19710929]; TUBB2A [PMID 19710929]; TUBB3 [PMID 19710929]; TUBB6 [PMID 19710929]; TUBE1 [PMID 19710929]; TUSC1 [PMID 19710929]; TUT4 [PMID 19710929]; TXNIP [PMID 16197558]; TXNRD1 [PMID 12506115, 17234762, 19710929, 20460467, 32284348]; UBE2I [PMID 19710929]; UBE2Q2 [PMID 19710929]; UBL7 [PMID 19710929]; UBN2 [PMID 19710929]; UBR7 [PMID 19710929]; UBTD1 [PMID 19710929]; UBXN2B [PMID 19710929]; UCHL1 [PMID 19710929]; UCN3 [PMID 19710929]; UCP1 [PMID 19710929]; UCP2 [PMID 24752549]; UGDH [PMID 16292757]; UHMK1 [PMID 19710929].
PPARA controls expression of UNC5CL [PMID 19710929]; UNC93B1 [PMID 19710929]; UPF3B [PMID 19710929]; UPK1A [PMID 19710929]; USP13 [PMID 19710929]; USP29 [PMID 19710929]; USP49 [PMID 19710929]; VAMP2 [PMID 19710929]; VARS1 [PMID 19710929]; VAX2 [PMID 19710929]; VCAN [PMID 19710929]; VCL [PMID 19710929]; VEGFB [PMID 19710929]; VIPR1 [PMID 19710929]; VLDLR [PMID 19710929]; VMP1 [PMID 19710929]; VNN1 [PMID 16197558]; VPS72 [PMID 19710929]; VRTN [PMID 19710929]; VSTM2L [PMID 19710929]; VWA3A [PMID 19710929]; WDR1 [PMID 19710929]; WDR47 [PMID 19710929]; WDR53 [PMID 19710929]; WEE1 [PMID 19710929].
PPARA controls expression of WFS1 [PMID 19710929]; WLS [PMID 19710929]; WNK4 [PMID 19710929]; WNT5A [PMID 19710929]; WNT7A [PMID 19710929]; WRN [PMID 19710929]; WSB1 [PMID 19710929]; WWC1 [PMID 19710929]; WWTR1 [PMID 19710929]; XDH [PMID 19710929]; XK [PMID 19710929]; XPC [PMID 19710929]; ZBBX [PMID 19710929]; ZBTB17 [PMID 19710929]; ZBTB33 [PMID 19710929]; ZBTB9 [PMID 19710929]; ZC2HC1A [PMID 19710929]; ZCCHC17 [PMID 19710929]; ZDBF2 [PMID 19710929]; ZDHHC12 [PMID 19710929]; ZDHHC13 [PMID 19710929]; ZFAND2A [PMID 19710929]; ZFAND2B [PMID 19710929]; ZFAT [PMID 19710929]; ZFP36L2 [PMID 19710929].
PPARA controls expression of ZFPM1 [PMID 19710929]; ZFR [PMID 19710929]; ZFYVE1 [PMID 19710929]; ZGPAT [PMID 19710929]; ZMYM5 [PMID 19710929]; ZMYND12 [PMID 19710929]; ZNF185 [PMID 19710929]; ZNF239 [PMID 19710929]; ZNF286A [PMID 19710929]; ZNF287 [PMID 19710929]; ZNF292 [PMID 19710929]; ZNF347 [PMID 19710929]; ZNF354A [PMID 19710929]; ZNF428 [PMID 19710929]; ZNF438 [PMID 19710929]; ZNF467 [PMID 19710929]; ZNF518B [PMID 19710929]; ZNF575 [PMID 19710929]; ZNF608 [PMID 19710929]; ZNF615 [PMID 19710929]; ZNF622 [PMID 19710929]; ZNF624 [PMID 19710929]; ZNF7 [PMID 19710929]; ZNF710 [PMID 19710929]; ZNF846 [PMID 19710929].
PPARA controls expression of ZP2 [PMID 19710929]; ZSCAN18 [PMID 19710929].
PPARA controls production of 3-hydroxybutyric acid [PMID 20404010]; Glucose [PMID 20404010]; ketone [PMID 20404010]; triglyceride [PMID 20404010].
PPARA has its expression controlled by BMAL1 [PMID 7981125, 19710929, 23499423, 25002143, 26844207, 28123941 and 3 more]; CYP2E1 [PMID 28385499]; EGF [PMID 24758408]; HIF1A [PMID 29476730]; IL1B [PMID 32613381]; INS [PMID 31016361, 32613381, 33476690]; NOG [PMID 27188386]; NR1H3 [PMID 19201410]; NR1H4 [PMID 27939985]; RIPK3 [PMID 34474091]; TF [PMID 33476690]; TNF [PMID 30547786, 32613381]; TXNIP [PMID 23647015].
PPARA has its state changed by ABCA1 [PMID 11779144, 15983222, 20655299, 22022523]; ABCG5 [PMID 11779144, 15696852]; ABCG8 [PMID 11779144, 15696852]; ADIPOQ [PMID 19081562, 29134746]; AGER [PMID 11779144, 20372816]; AHR [PMID 11779144, 22234961]; AKR1B10 [PMID 11779144, 21187079]; AKR1C3 [PMID 11779144, 19010312, 20036328, 21187079, 29134746]; ALOX5 [PMID 9609743, 9742967, 10403814, 12009843, 15491415, 15501964 and 2 more]; ALOX5AP [PMID 9609743, 10403814, 12009843, 15491415]; APOA1 [PMID 11779144, 15983222, 19797938, 23041272, 25204422]; AQP7 [PMID 11972053, 32406909]; AQP9 [PMID 11972053, 19341753, 32406909]; AS3MT [PMID 28537708, 32406909]; BMP15 [PMID 22366471, 29134746]; BMP2 [PMID 23313114, 29134746]; C5 [PMID 10403814, 10477617, 12009843, 15491415]; CAV3 [PMID 11779144, 19221014]; CES1 [PMID 10403814, 15491415, 21049984]; CES2 [PMID 10403814, 15491415, 21049984]; CETP [PMID 11779144]; CGA [PMID 19501113, 20378682, 22451503, 29134746]; CGB3 [PMID 8263139, 18191855, 19368227, 20130263, 22429990, 22461451 and 2 more]; CGB5 [PMID 8263139, 18191855, 19368227, 20130263, 22429990, 22461451 and 2 more]; CGB8 [PMID 8263139, 18191855, 19368227, 20130263, 22429990, 22461451 and 2 more].
PPARA has its state changed by COMT [PMID 15288375, 29134746]; CTSL [PMID 23968587, 32406909]; CYP19A1 [PMID 9435150, 16024248, 16030167, 16054388, 16569475, 21259292 and 4 more]; CYP1A1 [PMID 11779144, 22234961, 29134746, 31374317]; CYP27A1 [PMID 11779144, 12531903]; CYP2C19 [PMID 9714305, 29134746]; CYP2C9 [PMID 23545481, 23843199]; CYP3A4 [PMID 22186153, 23545481, 23843199]; CYP4Z1 [PMID 10403814, 22841774]; CYP7A1 [PMID 11779144, 30709899]; DHCR24 [PMID 11779144, 23042211]; DHCR7 [PMID 11779144, 15896653, 16446309]; ESR1 [PMID 16061840, 29134746]; ESRRA [PMID 20351196, 29134746]; FADS1 [PMID 10403814, 15491415]; FDFT1 [PMID 11779144, 17483544]; FGF19 [PMID 11779144, 30996006]; FGF8 [PMID 29134746]; FGF9 [PMID 22798350, 29134746]; FLG [PMID 16326050, 20123618, 23843199, 24380925, 35019730]; FSHB [PMID 8263139, 17028438, 18535249, 19081562, 19501113, 22067323 and 12 more]; GDF9 [PMID 22366471, 29134746]; GSTO1 [PMID 16930657, 32406909]; HMGCR [PMID 11779144, 23063590]; HSD17B1 [PMID 16054388, 18855374, 29134746].
PPARA has its state changed by HSD17B12 [PMID 16166196, 17280614, 17641292, 29134746]; HSD17B2 [PMID 16054388, 29134746]; HSD17B4 [PMID 16054388, 29134746]; HSD17B7 [PMID 16054388, 29134746]; IGF1 [PMID 17656051, 19081562, 21239528, 21315524, 22798350, 23152920 and 2 more]; IGF2 [PMID 24055520, 29134746]; IL1B [PMID 10403814, 12009843, 15491415, 18759268]; IRS1 [PMID 10591678, 11779144]; LDLR [PMID 11779144, 12477733, 16477808]; LEP [PMID 16154199, 17906680, 29967158]; LHB [PMID 8263139, 19394185, 23433069, 29134746]; LTA4H [PMID 2827578, 10403814, 12009843, 15491415, 17371808, 20840853]; MIR125A [PMID 11779144, 33952798]; MSR1 [PMID 11779144, 20372816]; MVK [PMID 11779144, 12477733, 24073415]; NAMPT [PMID 23315983, 29134746]; NR1H4 [PMID 11779144, 30996006]; PLA2G5 [PMID 9495842, 10403814, 15491415]; PLD2 [PMID 11779144, 16118212]; PNP [PMID 12928150, 19248796, 32406909]; PON1 [PMID 11779144, 12615663, 16229851, 16331452]; PPARG [PMID 11779144, 12044893, 16946405, 20372816]; PRL [PMID 2943108, 12650681, 29134746]; SLC22A11 [PMID 12083418, 14706239, 16731579, 17259670, 18757529, 20637823 and 4 more]; SLC22A12 [PMID 12083418, 14706239, 16731579, 17259670, 18757529, 20637823 and 4 more].
PPARA has its state changed by SLC22A6 [PMID 9013583, 12388633]; SLC22A9 [PMID 9013583, 12388633]; SLCO1B1 [PMID 11779144, 16046661, 16479312, 23564645, 26750564, 32259555 and 2 more]; SLCO1B3 [PMID 11779144, 16046661]; SLCO2B1 [PMID 11779144, 16046661]; SRC [PMID 11779144, 30996006]; SREBF1 [PMID 11779144]; SREBF2 [PMID 11779144, 16946405, 28057006, 33677747]; SULT1E1 [PMID 29134746]; TBC1D1 [PMID 10403814, 18931681]; TGFB1 [PMID 18635743, 29134746]; TNF [PMID 16030167, 29134746]; UBE2I [PMID 11779144, 33677747]; VDR [PMID 11779144, 25498546].
PPARA is affected by (+)-taxifolin [PMID 23691032]; (-)-matairesinol [PMID 23691032]; (R,R,R)-alpha-tocopherol [PMID 17936189]; 1,2,5,6,9,10-hexabromocyclododecane [PMID 36572169]; 1,3-dichloropropan-2-ol [PMID 24333398, 36805544]; 1,4-bis(2-ethylhexyl) sulfosuccinate [PMID 26135921]; 15-deoxy-delta(12,14)-prostaglandin J2; 17beta-estradiol [PMID 19484750, 24758408, 29134746, 31730885]; 2,2'-Dihydroxy-4-methoxybenzophenone [PMID 32407875]; 2,6-di-tert-butyl-4-methylphenol [PMID 17070507]; 2-Ethylhexanoic acid [PMID 10581215]; 2-amino-2-deoxy-D-galactopyranose [PMID 17936189]; 2-arachidonyl glyceryl ether; 3,3',5-triiodo-L-thyronine [PMID 33476690, 35662663]; 3-isobutyl-1-methyl-7H-xanthine [PMID 31016361, 33476690]; 3-methyladenine [PMID 30677399]; 5-methyl-4-oxido-2-pyrazin-4-iumcarboxylic acid [PMID 25352640]; 8-Br-cAMP [PMID 22079614]; Arctiin [PMID 23691032]; Arsenic [PMID 18414638, 31864032, 33736254]; Arsenic Trioxide [PMID 21257625, 22521957, 30237538, 30677399]; Butylbenzyl phthalate; Clinofibrate; Clofop [PMID 9869165, 11779144, 15273253, 16023994, 16680075]; Delta(9)-tetrahydrocannabinol [PMID 25291031, 30553767].
PPARA is affected by Di-n-decyl phthalate; Di-n-hexyl phthalate; Diallyl sulfide [PMID 22138249]; Diisodecyl phthalate; Dimethyl phthalate; Eicosapentaenoic Acid [PMID 11172467, 15949695]; GW 4064 [PMID 30611723, 31437187]; GW 501516 [PMID 19201410, 19667161, 25689681]; GW 6471 [PMID 20520642, 23872139, 33508418]; GW 7647 [PMID 18003597, 20143881, 25491112, 28571686, 29421333]; GW 9662 [PMID 17047030]; Glucose [PMID 16600694, 23090186, 23647015, 31063766, 32613381]; L-methionine [PMID 25712622, 26695085, 27773935]; LY294002 [PMID 25712622]; MeIQx [PMID 37005939]; Monobutylphthalate [PMID 16326050, 38048874]; Monomethyl phthalate; Muraglitazar; N(alpha)-methyl-L-tryptophan [PMID 31054353]; N,N,N',N'-tetrakis(2-pyridylmethyl)ethylenediamine [PMID 19637192]; N-phenylthiourea [PMID 16447258]; NS-398 [PMID 11840453]; Nafenopin [PMID 7684926, 18079279, 24812009]; Niacin [PMID 18602814, 24767308]; Nicotinic acid [PMID 18602814, 24767308].
PPARA is affected by PhIP [PMID 11137312, 37005939]; Pitavastatin [PMID 11779144, 21554872]; Platelet Activating Factor [PMID 16386258]; Resveratrol [PMID 21791144, 24584901, 24759758]; Rosiglitazone [PMID 33476690]; Rosmarinic Acid [PMID 33476690]; Schizandrin A [PMID 23691032]; Sodium oleate [PMID 32613381]; Sudan III [PMID 15585952]; Tesaglitazar [PMID 12401884]; Tris(2,3-dibromopropyl) phosphate [PMID 30966736]; U0126 [PMID 19883121]; Zinc deficiency [PMID 19637192, 20427734]; acetaldehyde [PMID 18003597]; acetylsalicylic acid [PMID 15646027, 16816107, 18971601, 19462226, 19880272]; acrylamide [PMID 32763439]; aflatoxin B1 [PMID 20106945, 22100608, 27153756]; all-trans-retinoic acid [PMID 16840543, 17069763, 21934132, 33167477]; allopurinol [PMID 23647015, 33749747]; alpha-linolenic acid [PMID 7981125, 18154422, 19667161, 19710929, 23499423, 25002143 and 4 more]; anandamide; anthra[1,9-cd]pyrazol-6(2H)-one [PMID 19883121]; arachidonic acid [PMID 11172467]; arachidonoyl-CoA; aristolochic acid A [PMID 33212167].
PPARA is affected by arsenite(3-) [PMID 32406909]; artenimol [PMID 27939985]; atazanavir sulfate [PMID 33819548]; atorvastatin [PMID 21554872]; avobenzone [PMID 31016361, 32407875]; benzo[a]pyrene [PMID 20624995, 26238291, 27901495, 30157460, 31730885, 32234424]; bezafibrate [PMID 9836514, 9869165, 10585473, 10933891, 11172467, 11292061 and 25 more]; bis(2-ethylhexyl) phthalate [PMID 10581215, 15647598, 16455614, 16954067, 20920545, 20920559 and 11 more]; bisphenol A [PMID 21932408, 23399309, 24105817, 24959901, 25112833, 25181051 and 19 more]; bisphenol F [PMID 32763284]; butanal [PMID 26079696]; calcitriol [PMID 19667161, 21592394]; cannabidiolic acid [PMID 30611848]; cannabigerol; cannabigerolic acid [PMID 30611848]; capsaicin [PMID 18769453]; celecoxib [PMID 19415698]; cerivastatin [PMID 11779144]; chenodeoxycholic acid [PMID 33819548]; cholesterol [PMID 11779144]; choline [PMID 25712622, 26695085, 27773935]; chromium atom [PMID 18602814]; chrysin [PMID 20816778]; ciglitazone [PMID 11840453]; ciprofibrate [PMID 16680075, 17627975, 25689681].
PPARA is affected by cisplatin [PMID 25450742, 27392435, 35367536, 36006825]; citronellol [PMID 21597168]; clofibrate [PMID 7684926, 9869165, 11022051, 11701232, 11779144, 14690017 and 13 more]; clofibric acid; cobalt dichloride [PMID 11549245, 15708366]; copper(II) sulfate [PMID 19549813]; cortisol [PMID 33476690]; cyclosporin A [PMID 19224547, 19770486, 20106945, 25562108, 33819548]; dehydroepiandrosterone [PMID 18079279]; deoxycholic acid [PMID 33819548]; dexamethasone [PMID 31016361, 33476690]; diallyl trisulfide [PMID 16382202]; diazinon [PMID 22964155]; dibutyl phthalate [PMID 33508418]; dichloroacetic acid [PMID 9703482, 10581215]; diethyl phthalate; diheptyl phthalate; diisononyl phthalate; dimethyl sulfoxide [PMID 21878375]; dipentyl phthalate; dipropyl phthalate; diuron [PMID 35967413]; docosahexaenoic acid [PMID 7981125, 11172467, 15949695, 19667161, 19710929, 23499423 and 5 more]; dodecanoic acid; dorsomorphin [PMID 24584901, 27188386, 29991592].
PPARA is affected by doxorubicin [PMID 17671096, 28865727, 29803840, 31570982]; entinostat [PMID 26272509, 27188386]; ethanol [PMID 18003597, 18620774, 18703563, 20637825, 22138249, 22413959 and 21 more]; exendin-4 [PMID 30253173]; farnesol [PMID 11779144, 30611723]; fenofibrate [PMID 12759900, 16569247, 17201732, 17655842, 19118567, 19124612 and 8 more]; fenoprofen; flufenamic acid; fluvastatin [PMID 11779144]; gamma-linolenic acid; gemfibrozil [PMID 9869165, 12244038, 19201410, 20953357, 27506419, 28743512]; geraniol [PMID 21597168]; geranylgeraniol [PMID 11779144]; glycochenodeoxycholic acid [PMID 33819548]; glycocholic acid [PMID 33819548]; glycodeoxycholic acid [PMID 33819548]; gramine [PMID 23691032]; hexadecanoic acid [PMID 7981125, 18154422, 19710929, 23499423, 25002143, 26190035 and 9 more]; hydrogen peroxide [PMID 18951874]; ibuprofen; indometacin [PMID 19415698]; isosilybin [PMID 36347319]; ivermectin [PMID 30738135]; leukotriene B4; linalool [PMID 24752549].
PPARA is affected by linoleic acid [PMID 7981125, 11172467, 18154422, 19263263, 19710929, 23056435 and 7 more]; linolenic acid; mangiferin [PMID 15975614]; methotrexate [PMID 17400583, 24449571]; mevalonic acid [PMID 11779144]; mono(2-ethyl-5-oxohexyl) phthalate [PMID 28571686]; mono(2-ethylhexyl) phthalate [PMID 10581215, 15647598, 20123618, 27551952, 28571686, 38048874]; monobenzyl phthalate [PMID 27551952]; monoethyl phthalate; monohexyl phthalate; monooctyl phthalate; myristoyl-CoA; nefazodone [PMID 33819548]; nimesulide [PMID 11840453, 19415698]; nonanoic acid [PMID 23391484]; norathyriol [PMID 18393431]; obeticholic acid [PMID 27939985]; octadecanoic acid; octanoic acid; octocrylene [PMID 34864131]; okadaic acid [PMID 15178457, 18079279]; oleic acid [PMID 7981125, 15949695, 18154422, 19710929, 23499423, 23603006 and 13 more]; oleoyl ethanolamide; oleoyl-CoA; osthole [PMID 19682441].
PPARA is affected by oxybenzone [PMID 32407875]; ozone [PMID 17355223]; palmitoyl-CoA; paracetamol [PMID 21420995, 25689681, 35662663]; parthenolide [PMID 23691032]; pentanal [PMID 26079696]; perfluorobutanesulfonic acid [PMID 25689681, 28857218, 35337807]; perfluorobutyric acid [PMID 19359353, 23391484, 28857218, 37806615]; perfluorodecanoic acid [PMID 18504957, 23391484, 35337807]; perfluorododecanoic acid [PMID 22107727, 26168851, 28857218, 35337807]; perfluoroheptanoic acid [PMID 22107727, 35337807]; perfluorohexanesulfonic acid [PMID 28857218, 30203046]; perfluorohexanoic acid [PMID 23391484, 24374136, 28857218, 35337807]; perfluorononanoic acid [PMID 18504957, 19196829, 19878704, 22648072, 23470359, 24374136 and 4 more]; perfluorooctane-1-sulfonic acid [PMID 15071170, 17047030, 18424238, 18504957, 20936131, 21705711 and 6 more]; perfluorooctanesulfonamide [PMID 15071170, 28857218, 35337807]; perfluorooctanoic acid [PMID 9688458, 10581215, 17047030, 17681415, 18467677, 18504957 and 19 more]; perfluoropentanoic acid [PMID 28857218, 35337807]; perfluoroundecanoic acid [PMID 18504957, 22107727, 35337807]; permethrin [PMID 30738135]; phenobarbital [PMID 19118567, 23273579]; phenylmercury acetate [PMID 27188386]; phthalic acid [PMID 29513082]; phytanic acid [PMID 7981125, 19710929, 23499423, 25002143, 26844207, 28123941 and 2 more]; picoxystrobin [PMID 33512557].
PPARA is affected by pinostrobin [PMID 37777166]; pioglitazone [PMID 11172467, 11779144, 15273253, 19201410, 23150725]; pirinixic acid [PMID 7684926, 8700121, 9703482, 9869165, 10403814, 10581215 and 52 more]; pitavastatin [PMID 11779144, 21554872]; pregnenolone 16alpha-carbonitrile [PMID 19118567]; prochloraz [PMID 30879083]; pterostilbene [PMID 34474091]; pyrimidifen [PMID 33512557]; quercetin [PMID 18393431, 23647015, 25712622]; quinoline; raffinose [PMID 29458019]; rotenone [PMID 33512557]; silicon dioxide [PMID 25895662]; simvastatin [PMID 15234187]; stearoyl-CoA; sulfluramid [PMID 35337807]; sulindac sulfide [PMID 11948457]; sulindac sulfone [PMID 11948457]; sunitinib [PMID 31533062]; syringin [PMID 23691032]; taurine [PMID 30677399]; testosterone [PMID 21592394, 33359661]; tetrachloroethene [PMID 10581215]; tetradecanoic acid; theophylline [PMID 18951874].
PPARA is affected by tomelukast; tributyl phosphate; trichloroacetic acid [PMID 9703482, 10581215]; trichloroethene [PMID 10581215]; trichostatin A [PMID 15901671, 24935251]; triclosan [PMID 25193434, 31714634]; triphenyl phosphate; tris(2-chloroethyl) phosphate [PMID 27484134, 30966736, 35780845]; troglitazone [PMID 11172467]; urea [PMID 15798002]; urethane [PMID 28818685]; valproic acid [PMID 15901671, 19101580, 19224547, 23179753, 24383497, 25716160 and 6 more]; zearalenone [PMID 32119988]; zoledronic acid [PMID 28871336].
PPARA is in a complex with BRS3; CREBBP; EP300; ESR1; G3BP1; MED1; NCOA1; NCOA2; NCOR1; PPARGC1A; RXRA.